Regulon: NrdR regulon
Species: Mycobacterium tuberculosis H37Rv
Database: RegPrecise 3
Biological process: Deoxyribonucleotide biosynthesis
Effector: Deoxyribonucleotides
Regulator family: NrdR
Regulator locus tag: Rv2718c
Regulog: NrdR - Mycobacteriaceae
Regulator type: Transcription factor
Regulation mode: repressor
Size: 4 genes in 2 operons
Method: comparative genomics reconstruction; positions are relative to the first gene's start codon

Regulated operons:
- nrdH-nrdI-nrdE. Sites: TCAGAACATCTTGTAT at -278 (score 4.9); CCCCTAGGTGTAGTGT at -232 (score 5.1); CCCGAAAATGTAGCGT at -202 (score 3.8). Genes: nrdH (Rv3053c): Glutaredoxin-like protein NrdH, required for reduction of Ribonucleotide reductase class Ib; nrdI (Rv3052c): Ribonucleotide reduction protein NrdI; nrdE (Rv3051c): Ribonucleotide reductase of class Ib (aerobic), alpha subunit (EC 1.17.4.1).
- nrdF. Sites: ACACAACTTCTTGTGT at -95 (score 5); ACCCCAGGGGTAGTGT at -63 (score 4.6). Genes: nrdF (Rv3048c): Ribonucleotide reductase of class Ib (aerobic), beta subunit (EC 1.17.4.1).
